Metabolic pathways (part 21 of 40)
KEGG reference pathway map01100

Terpentecin biosynthesis, GGAP => terpentecin (module M00788):
Step 1: Reaction R09714: Geranylgeranyl diphosphate <=> Terpentedienyl diphosphate [EC 5.5.1.15]. Catalysed by terpentedienyl-diphosphate synthase (cyc1, K19835).
Step 2: Terpentedienyl diphosphate <=> Terpentetriene. Reaction R09684: Terpentedienyl diphosphate <=> Terpentetriene + Diphosphate [EC 4.2.3.36]. Catalysed by terpentetriene synthase (cyc2, K19834).
Step 3: Reaction R11069: Terpentetriene <=> Terpentecin.

Staphyloferrin A biosynthesis, L-ornithine => staphyloferrin A (module M00876):
Step 1: Reaction R00672: L-Ornithine <=> D-Ornithine [EC 5.1.1.10, 5.1.1.12, 5.1.1.9]. Catalysed by ornithine racemase (orr, K21898); amino-acid racemase (racX, ygeA, K25316); amino-acid racemase (alr, bsrV, K25317).
Step 2: D-Ornithine + Citrate <=> N5-Citryl-D-ornithine. Reaction R12353: D-Ornithine + Citrate + ATP <=> N5-Citryl-D-ornithine + AMP + Diphosphate [EC 6.3.2.58]. Catalysed by D-ornithine---citrate ligase (sfnaD, K23446).
Step 3: N5-Citryl-D-ornithine + Citrate <=> Staphyloferrin A. Reaction R12354: N5-Citryl-D-ornithine + Citrate + ATP <=> Staphyloferrin A + AMP + Diphosphate [EC 6.3.2.57]. Catalysed by staphyloferrin A synthase (sfnaB, K23447).

Lipoic acid biosynthesis, animals and bacteria, octanoyl-ACP => dihydrolipoyl-H => dihydrolipoyl-E2 (module M00883):
Step 1: Octanoyl-[acp] <=> [Glycine cleavage system H]-N6-octanoyl-L-lysine. Reaction R12428 (lipB, lipM, LIPT2), as in step 3 of module M00881.
Step 2: [Glycine cleavage system H]-N6-octanoyl-L-lysine <=> Dihydrolipoylprotein. Reaction R12424 (lipA), as in step 4 of module M00881.
Step 3: Dihydrolipoylprotein <=> Enzyme N6-(dihydrolipoyl)lysine. Reaction R12432: Dihydrolipoylprotein + Lipoyl-carrier protein E2 <=> Glycine cleavage system H + Enzyme N6-(dihydrolipoyl)lysine [EC 2.3.1.204]. Catalysed by lipoyltransferase 1 (LIPT1, K10105); lipoyl-[GcvH]:protein N-lipoyltransferase (lipL, K16869).

Phenylalanine biosynthesis, chorismate => arogenate => phenylalanine (module M00910):
Step 1: Chorismate <=> Prephenate. Reaction R01715 (chorismate mutase, tyrA1, pheA1, AROA1, aroH, pheB, aroG, pheA, tyrA), as in step 1 of module M00024.
Step 2: Prephenate <=> L-Arogenate. Reaction R01731 (tyrB, PAT), as in step 2 of module M00040. Alternatively: Reaction R07276: L-Arogenate + 2-Oxoglutarate <=> Prephenate + L-Glutamate [EC 2.6.1.79]. Catalysed by bifunctional aspartate aminotransferase and glutamate/aspartate-prephenate aminotransferase (PAT, AAT, K15849).
Step 3: L-Arogenate <=> L-Phenylalanine. Reaction R00691: L-Arogenate <=> L-Phenylalanine + H2O + CO2 [EC 4.2.1.51, 4.2.1.91]. Catalysed by cyclohexadienyl dehydratase (pheC, K01713); prephenate dehydratase (pheA2, K04518); arogenate/prephenate dehydratase (ADT, PDT, K05359); chorismate mutase / prephenate dehydratase (pheA, K14170).

dTDP-beta-L-noviose biosynthesis (module M00795):
Step 1: Reaction R06437: dTDP-4-oxo-6-deoxy-D-glucose <=> dTDP-4-oxo-6-deoxy-D-allose [EC 5.1.3.27]. Catalysed by dTDP-4-dehydro-6-deoxy-D-glucose 3-epimerase (tylJ, gerF, K13312); dTDP-4-dehydro-6-deoxy-D-glucose 3-epimerase (novW, K19855).
Step 2: dTDP-4-oxo-6-deoxy-D-allose <=> dTDP-4-oxo-5-C-methyl-L-rhamnose. Reaction R11020: S-Adenosyl-L-methionine + dTDP-4-oxo-6-deoxy-D-allose <=> S-Adenosyl-L-homocysteine + dTDP-4-oxo-5-C-methyl-L-rhamnose [EC 2.1.1.-]. Catalysed by C-methyltransferase (novU, K12710).
Step 3: dTDP-4-oxo-5-C-methyl-L-rhamnose <=> dTDP-5-dimethyl-L-lyxose. Reaction R10459: dTDP-4-oxo-5-C-methyl-L-rhamnose + NADH + H+ <=> dTDP-5-dimethyl-L-lyxose + NAD+ [EC 1.1.1.-]. Catalysed by dTDP-4-keto-6-deoxyhexose reductase (novS, K17625).

Ditryptophenaline biosynthesis, tryptophan + phenylalanine => ditryptophenaline (module M00891):
Step 1: Reaction R12413: L-Tryptophan + L-Phenylalanine <=> Cyclo(L-Trp-L-Phe) [EC 6.3.2.-]. Catalysed by ditryptophenaline biosynthesis nonribosomal peptide synthase (DTPA, K23646).
Step 2: Cyclo(L-Trp-L-Phe) <=> N-Methyl-cyclo(L-Trp-L-Phe). Reaction R12414: Cyclo(L-Trp-L-Phe) + S-Adenosyl-L-methionine <=> N-Methyl-cyclo(L-Trp-L-Phe) + S-Adenosyl-L-homocysteine [EC 2.1.1.-]. Catalysed by ditryptophenaline biosynthesis N-methyltransferase (DTPB, K23647).
Step 3: N-Methyl-cyclo(L-Trp-L-Phe) <=> (-)-Ditryptophenaline. Reaction R12415: 2 N-Methyl-cyclo(L-Trp-L-Phe) <=> (-)-Ditryptophenaline [EC 1.-.-.-]. Catalysed by ditryptophenaline biosynthesis cytochrome P450 monooxygenase (DTPC, K21477).

CMP-Neu5Ac biosynthesis, bacteria, UDP-GlcNAc => CMP-Neu5Ac (module M00922):
Step 1: UDP-N-acetyl-alpha-D-glucosamine <=> N-Acetyl-D-mannosamine. Reaction R00414 (siaA, GNE, neuC), as in step 1 of module M00955.
Step 2: N-Acetyl-D-mannosamine <=> N-Acetylneuraminate. Reaction R01804: N-Acetylneuraminate + Orthophosphate <=> N-Acetyl-D-mannosamine + Phosphoenolpyruvate + H2O [EC 2.5.1.56]. Catalysed by N-acetylneuraminate synthase (neuB, nnaB, K01654).
Step 3: N-Acetylneuraminate <=> CMP-N-acetylneuraminate. Reaction R01117 (neuA, CMAS), as in step 5 of module M00955.

Staphylopine biosynthesis, L-histidine => staphylopine (module M00949):
Step 1: Reaction R12313: L-Histidine <=> D-Histidine [EC 5.1.1.24]. Catalysed by histidine racemase (cntK, K01780).
Step 2: D-Histidine <=> (2S)-2-Amino-4-{[(1R)-1-carboxy-2-(1H-imidazol-4-yl)ethyl]amino}butanoate. Reaction R12341: S-Adenosyl-L-methionine + D-Histidine <=> (2S)-2-Amino-4-{[(1R)-1-carboxy-2-(1H-imidazol-4-yl)ethyl]amino}butanoate + 5'-Methylthioadenosine [EC 2.5.1.152]. Catalysed by histidine 2-aminobutanoyltransferase (cntL, K23120).
Step 3: (2S)-2-Amino-4-{[(1R)-1-carboxy-2-(1H-imidazol-4-yl)ethyl]amino}butanoate <=> Staphylopine. Reaction R12237: Staphylopine + NADP+ + H2O <=> (2S)-2-Amino-4-{[(1R)-1-carboxy-2-(1H-imidazol-4-yl)ethyl]amino}butanoate + Pyruvate + NADPH + H+ [EC 1.5.1.52]. Catalysed by staphylopine/pseudopaline/yersinopine dehydrogenase (cntM, K23122).

Proline degradation, proline => glutamate (module M00970):
Step 1: L-Proline <=> (S)-1-Pyrroline-5-carboxylate. Reaction R01253 (PRODH, putA), as in step 4 of module M00972.
Step 2: (S)-1-Pyrroline-5-carboxylate <=> L-Glutamate 5-semialdehyde. Reaction R03314, as in step 3 of module M00015.
Step 3: L-Glutamate 5-semialdehyde <=> L-Glutamate. Reaction R13148: L-Glutamate 5-semialdehyde + NADP+ + H2O <=> L-Glutamate + NADPH + H+ [EC 1.2.1.88]. Catalysed by 1-pyrroline-5-carboxylate dehydrogenase (K00294); RHH-type transcriptional regulator, proline utilization regulon repressor / proline dehydrogenase / delta 1-pyrroline-5-carboxylate dehydrogenase (putA, K13821).

Grixazone biosynthesis, aspartate 4-semialdehyde => grixazone B (module M00905):
Step 1: L-Aspartate 4-semialdehyde <=> 2-Amino-4,5-dihydroxy-6-oxo-7-(phosphooxy)heptanoate. Reaction R10673: 2-Amino-4,5-dihydroxy-6-oxo-7-(phosphooxy)heptanoate <=> Glycerone phosphate + L-Aspartate 4-semialdehyde [EC 4.1.2.56]. Catalysed by 2-amino-4,5-dihydroxy-6-oxo-7-(phosphooxy)heptanoate synthase (griI, K18287).
Step 2: 2-Amino-4,5-dihydroxy-6-oxo-7-(phosphooxy)heptanoate <=> 3-Amino-4-hydroxybenzoate. Reaction R10469: 2-Amino-4,5-dihydroxy-6-oxo-7-(phosphooxy)heptanoate <=> 3-Amino-4-hydroxybenzoate + Orthophosphate + 2 H2O [EC 4.1.99.20]. Catalysed by 3-amino-4-hydroxybenzoic acid synthase (griH, K17835).
Step 3: 3-Amino-4-hydroxybenzoate <=> Grixazone B. Reaction R10720: 2 3-Amino-4-hydroxybenzoate + Acetylcysteine + 2 Oxygen <=> Grixazone B + 4 H2O + CO2 [EC 1.10.3.15]. Catalysed by grixazone synthase / o-aminophenol oxidase (griF, K20204).

Betaine metabolism, animals, betaine => glycine (module M00974):
Step 1: Betaine <=> N,N-Dimethylglycine. Reaction R02821: Betaine + L-Homocysteine <=> N,N-Dimethylglycine + L-Methionine [EC 2.1.1.5]. Catalysed by betaine-homocysteine S-methyltransferase (BHMT, K00544).
Step 2: N,N-Dimethylglycine <=> Sarcosine. Reaction R01565 (DMGDH), as in step 2 of module M00975.
Step 3: Sarcosine <=> Glycine. Reaction R00611: Sarcosine + Tetrahydrofolate + Electron-transferring flavoprotein <=> Glycine + 5,10-Methylenetetrahydrofolate + Reduced electron-transferring flavoprotein [EC 1.5.8.3]. Catalysed by sarcosine dehydrogenase (SARDH, K00314).

CMP-KDN biosynthesis, Man-6P => CMP-KDN (module M00954):
Step 1: D-Mannose 6-phosphate <=> 3-Deoxy-D-glycero-D-galacto-non-2-ulopyranosonate 9-phosphate. Reaction R11439: Phosphoenolpyruvate + D-Mannose 6-phosphate + H2O <=> 3-Deoxy-D-glycero-D-galacto-non-2-ulopyranosonate 9-phosphate + Orthophosphate [EC 2.5.1.132]. Catalysed by sialic acid synthase (NANS, SAS, K05304); 3-deoxy-D-glycero-D-galacto-nononate 9-phosphate synthase (K21279).
Step 2: 3-Deoxy-D-glycero-D-galacto-non-2-ulopyranosonate 9-phosphate <=> 3-Deoxy-D-glycero-D-galacto-non-2-ulopyranosonate. Reaction R11440: 3-Deoxy-D-glycero-D-galacto-non-2-ulopyranosonate 9-phosphate + H2O <=> 3-Deoxy-D-glycero-D-galacto-non-2-ulopyranosonate + Orthophosphate [EC 3.1.3.103]. Catalysed by 3-deoxy-D-glycero-D-galacto-nononate 9-phosphatase (K21055).
Step 3: 3-Deoxy-D-glycero-D-galacto-non-2-ulopyranosonate <=> CMP-3-deoxy-D-glycero-D-galacto-non-2-ulopyranosonate. Reaction R11441: CTP + 3-Deoxy-D-glycero-D-galacto-non-2-ulopyranosonate <=> Diphosphate + CMP-3-deoxy-D-glycero-D-galacto-non-2-ulopyranosonate [EC 2.7.7.92]. Catalysed by N-acylneuraminate/3-deoxy-D-glycero-D-galacto-nononate cytidylyltransferase (CMAS, K21749); 3-deoxy-D-glycero-D-galacto-nononate cytidylyltransferase (K21750).

Ergothioneine biosynthesis, fungi, histidine => ergothioneine (module M01061):
Step 1: L-Histidine <=> Hercynine. Reaction R01169 (egtD, EGT1), as in step 2 of module M01062.
Step 2: Hercynine <=> S-(Hercyn-2-yl)-L-cysteine S-oxide. Reaction R11014: Hercynine + L-Cysteine + Oxygen <=> S-(Hercyn-2-yl)-L-cysteine S-oxide + H2O [EC 1.21.3.10]. Catalysed by L-histidine Nalpha-methyltransferase / hercynylcysteine S-oxide synthase (EGT1, K20246).
Step 3: S-(Hercyn-2-yl)-L-cysteine S-oxide <=> Ergothioneine. Reaction R11023 (egtE, EGT2), as in step 5 of module M01062.

UDP-yelosamine biosynthesis, UDP-GlcNAc => UDP-yelosamine (module M01033):
Step 1: UDP-N-acetyl-alpha-D-glucosamine <=> UDP-2-acetamido-4-dehydro-2,6-dideoxyglucose. Reaction R10266 (pglF, wbpM, elg1, pdeG), as in step 1 of module M01012.
Step 2: UDP-2-acetamido-4-dehydro-2,6-dideoxyglucose <=> UDP-2-acetamido-4-amino-2,4,6-trideoxy-D-galactose. Reaction R13442: UDP-2-acetamido-4-dehydro-2,6-dideoxyglucose + L-Glutamate <=> UDP-2-acetamido-4-amino-2,4,6-trideoxy-D-galactose + 2-Oxoglutarate [EC 2.6.1.-]. Catalysed by UDP-4-amino-4,6-dideoxy-N-acetyl-beta-L-altrosamine / UDP-2-acetamido-4-dehydro-2,6-dideoxyglucose transaminase (aatB, pat, K25626).
Step 3: UDP-2-acetamido-4-amino-2,4,6-trideoxy-D-galactose <=> UDP-yelosamine. Reaction R13401: ATP + UDP-2-acetamido-4-amino-2,4,6-trideoxy-D-galactose + 2-Oxoglutarate <=> ADP + Orthophosphate + UDP-yelosamine [EC 6.3.2.65]. Catalysed by UDP-2-acetamido-4-amino-2,4,6-trideoxy-alpha-D-galactose:2-oxoglutarate ligase (pyl, K27969).

UDP-Xyl/L-Ara biosynthesis, UDP-Glc => UDP-Xyl => UDP-L-Ala (module M00997):
Step 1: UDP-glucose <=> UDP-glucuronate. Reaction R00286 (UGDH), as in step 1 of module M00014.
Step 2: UDP-glucuronate <=> UDP-D-xylose. Reaction R01384: UDP-glucuronate <=> UDP-D-xylose + CO2 [EC 4.1.1.35]. Catalysed by UDP-glucuronate decarboxylase (UXS1, uxs, K08678); UDP-apiose/xylose synthase (AXS, K12449).
Step 3: UDP-D-xylose <=> UDP-L-arabinose. Reaction R01473: UDP-L-arabinose <=> UDP-D-xylose [EC 5.1.3.5]. Catalysed by UDP-arabinose 4-epimerase (UXE, uxe, K12448).

GDP-L-Col biosynthesis, GDP-Man => GDP-L-Col (module M01017):
Step 1: GDP-mannose <=> GDP-4-dehydro-6-deoxy-D-mannose. Reaction R00888 (gmd), as in step 4 of module M01006.
Step 2: GDP-4-dehydro-6-deoxy-D-mannose <=> GDP-4-dehydro-3,6-dideoxy-alpha-D-mannose. Reaction R11409: GDP-4-dehydro-6-deoxy-D-mannose + L-Glutamate <=> GDP-4-dehydro-3,6-dideoxy-alpha-D-mannose + 2-Oxoglutarate + Ammonia [EC 4.2.1.168]. Catalysed by GDP-4-dehydro-6-deoxy-alpha-D-mannose 3-dehydratase (colD, K21131).
Step 3: GDP-4-dehydro-3,6-dideoxy-alpha-D-mannose <=> GDP-beta-L-colitose. Reaction R10420: GDP-beta-L-colitose + NAD+ <=> GDP-4-dehydro-3,6-dideoxy-alpha-D-mannose + NADH + H+ [EC 1.1.1.356]. Catalysed by GDP-L-colitose synthase (colC, K21130). Alternatively: Reaction R10421: GDP-beta-L-colitose + NADP+ <=> GDP-4-dehydro-3,6-dideoxy-alpha-D-mannose + NADPH + H+ [EC 1.1.1.356]. Catalysed by GDP-L-colitose synthase (colC, K21130).

Sulfoquinovosyldiacylglycerol (SQDG) biosynthesis, glucose-1P => SQDG (module M01048):
Step 1: D-Glucose 1-phosphate <=> UDP-glucose. Reaction R00289 (UGP2, USP, UGP3, cugP), as in step 1 of module M00129.
Step 2: UDP-glucose <=> UDP-6-sulfoquinovose. Reaction R05775: UDP-glucose + Sulfite <=> UDP-6-sulfoquinovose + H2O [EC 3.13.1.1]. Catalysed by UDP-sulfoquinovose synthase (SQD1, sqdB, K06118).
Step 3: UDP-6-sulfoquinovose + 1,2-Diacyl-sn-glycerol <=> Sulfoquinovosyldiacylglycerol. Reaction R06867: UDP-6-sulfoquinovose + 1,2-Diacyl-sn-glycerol <=> Sulfoquinovosyldiacylglycerol + UDP. Catalysed by sulfoquinovosyltransferase (SQD2, K06119).

Sulfoquinovose degradation, sulfoquinovose => glucose (module M01051):
Step 1: 6-Sulfo-alpha-D-quinovose <=> 6-Dehydro-D-glucose + Sulfite. Reaction R13723: 6-Sulfo-alpha-D-quinovose + Oxygen + 2-Oxoglutarate <=> 6-Dehydro-D-glucose + HSO3- + Succinate + CO2 + H+. Catalysed by sulfoquinovose dioxygenase (sqoD, K29133).
Step 2: New starting compound: 6-Sulfo-beta-D-quinovose <=> 6-Dehydro-D-glucose + Sulfite. Reaction R13724: 6-Sulfo-beta-D-quinovose + Oxygen + 2-Oxoglutarate <=> 6-Dehydro-D-glucose + HSO3- + Succinate + CO2 + H+. Catalysed by sulfoquinovose dioxygenase (sqoD, K29133).
Step 3: 6-Dehydro-D-glucose <=> D-Glucose. Reaction R12997: D-Glucose + NADP+ <=> 6-Dehydro-D-glucose + NADPH + H+ [EC 1.1.1.432]. Catalysed by 6-dehydroglucose reductase (smoB, squF, K26057).

GDP-D-Rha4NFormyl biosynthesis, GDP-Man => GDP-D-Rha4N => GDP-D-Rha4NFormyl (module M01034):
Step 1: GDP-mannose <=> GDP-4-dehydro-6-deoxy-D-mannose. Reaction R00888 (gmd), as in step 4 of module M01006.
Step 2: GDP-4-dehydro-6-deoxy-D-mannose <=> GDP-4-amino-4,6-dideoxy-alpha-D-mannose. Reaction R10460 (per), as in step 5 of module M01006.
Step 3: GDP-4-amino-4,6-dideoxy-alpha-D-mannose <=> GDP-N-formyl-alpha-D-perosamine. Reaction R12790: 10-Formyltetrahydrofolate + GDP-4-amino-4,6-dideoxy-alpha-D-mannose <=> Tetrahydrofolate + GDP-N-formyl-alpha-D-perosamine [EC 2.1.2.14]. Catalysed by GDP-perosamine N-formyltransferase (wbkC, K00607).

Dimethylsulfoniopropionate (DMSP) degradation, cleavage pathway, DMSP => acetyl-CoA (module M00991):
Step 1: S,S-Dimethyl-beta-propiothetin <=> Dimethyl sulfide + 3-Hydroxypropanoate. Reaction R13452: S,S-Dimethyl-beta-propiothetin + H2O <=> Dimethyl sulfide + 3-Hydroxypropanoate. Catalysed by DMSP lyase (dddD, K28073).
Step 2: 3-Hydroxypropanoate <=> 3-Oxopropanoate. Reaction R13457 (dddA, dddB), as in step 4 of module M00992.
Step 3: 3-Oxopropanoate <=> Acetyl-CoA. Reaction R00705 (mmsA), as in step 5 of module M00013. Alternatively: Reaction R00706 (mmsA), as in step 5 of module M00013.

UDP-BacNAc4NAc biosynthesis, UDP-GlcNAc => UDP-BacNAc4NAc (module M01010):
Step 1: UDP-N-acetyl-alpha-D-glucosamine <=> UDP-2-acetamido-4-dehydro-2,6-dideoxyglucose. Reaction R10266 (pglF, wbpM, elg1, pdeG), as in step 1 of module M01012.
Step 2: UDP-2-acetamido-4-dehydro-2,6-dideoxyglucose <=> UDP-2-acetamido-4-amino-2,4,6-trideoxy-alpha-D-glucose. Reaction R04529 (pglE, elg2), as in step 2 of module M01012.
Step 3: UDP-2-acetamido-4-amino-2,4,6-trideoxy-alpha-D-glucose <=> UDP-N,N'-diacetylbacillosamine. Reaction R10099: UDP-2-acetamido-4-amino-2,4,6-trideoxy-alpha-D-glucose + Acetyl-CoA <=> UDP-N,N'-diacetylbacillosamine + CoA [EC 2.3.1.203]. Catalysed by UDP-N-acetylbacillosamine N-acetyltransferase (pglD, K15913).

CMP-Leg5Ac7Ac biosynthesis, UDP-BacNAc4NAc => CMP-Leg5Ac7Ac (module M01011):
Step 1: UDP-N,N'-diacetylbacillosamine <=> 2,4-Diacetamido-2,4,6-trideoxy-D-mannopyranose. Reaction R10187: UDP-N,N'-diacetylbacillosamine + H2O <=> UDP + 2,4-Diacetamido-2,4,6-trideoxy-D-mannopyranose [EC 3.2.1.184]. Catalysed by GDP/UDP-N,N'-diacetylbacillosamine 2-epimerase (hydrolysing) (legG, neuC2, K18429).
Step 2: 2,4-Diacetamido-2,4,6-trideoxy-D-mannopyranose <=> N,N'-Diacetyllegionaminate. Reaction R10304: 2,4-Diacetamido-2,4,6-trideoxy-D-mannopyranose + Phosphoenolpyruvate + H2O <=> N,N'-Diacetyllegionaminate + Orthophosphate [EC 2.5.1.101]. Catalysed by N,N'-diacetyllegionaminate synthase (legI, neuB2, K18430).
Step 3: N,N'-Diacetyllegionaminate <=> CMP-N,N'-diacetyllegionaminate. Reaction R10182: CTP + N,N'-Diacetyllegionaminate <=> CMP-N,N'-diacetyllegionaminate + Diphosphate [EC 2.7.7.82]. Catalysed by CMP-N,N'-diacetyllegionaminic acid synthase (legF, ptmB, K18431).

UDP-L-Rha biosynthesis, UDP-Glc => UDP-L-Rha (module M01021):
Step 1: UDP-glucose <=> UDP-4-dehydro-6-deoxy-D-glucose. Reaction R00293: UDP-glucose <=> UDP-4-dehydro-6-deoxy-D-glucose + H2O [EC 4.2.1.76]. Catalysed by UDP-glucose 4,6-dehydratase (RHM, K12450).
Step 2: Reaction R08704: UDP-4-dehydro-6-deoxy-D-glucose <=> UDP-4-keto-rhamnose [EC 1.1.1.-, 5.1.3.-]. Catalysed by 3,5-epimerase/4-reductase (UER1, K12451).
Step 3: UDP-4-keto-rhamnose <=> UDP-L-rhamnose. Reaction R08705: UDP-4-keto-rhamnose + NADPH + H+ <=> UDP-L-rhamnose + NADP+ [EC 1.1.1.-]. Catalysed by 3,5-epimerase/4-reductase (UER1, K12451).

UDP-GlcA biosynthesis, myo-inositol => GlcA => UDP-GlcA (module M00994):
Step 1: myo-Inositol <=> D-Glucuronate. Reaction R01184: myo-Inositol + Oxygen <=> D-Glucuronate + H2O [EC 1.13.99.1]. Catalysed by inositol oxygenase (MIOX, K00469).
Step 2: D-Glucuronate <=> D-Glucuronate 1-phosphate. Reaction R01476: ATP + D-Glucuronate <=> ADP + D-Glucuronate 1-phosphate [EC 2.7.1.43]. Catalysed by glucuronokinase (GLCAK, K16190).
Step 3: D-Glucuronate 1-phosphate <=> UDP-glucuronate. Reaction R01381: UTP + D-Glucuronate 1-phosphate <=> Diphosphate + UDP-glucuronate [EC 2.7.7.44, 2.7.7.64]. Catalysed by UDP-sugar pyrophosphorylase (USP, K12447).

GDP-D-Rha4NAc biosynthesis, GDP-Man => GDP-D-Rha4N => GDP-D-Rha4NAc (module M01020):
Step 1: GDP-mannose <=> GDP-4-dehydro-6-deoxy-D-mannose. Reaction R00888 (gmd), as in step 4 of module M01006.
Step 2: GDP-4-dehydro-6-deoxy-D-mannose <=> GDP-4-amino-4,6-dideoxy-alpha-D-mannose. Reaction R10460 (per), as in step 5 of module M01006.
Step 3: GDP-4-amino-4,6-dideoxy-alpha-D-mannose <=> GDP-4-acetamido-4,6-dideoxy-alpha-D-mannose. Reaction R10514: Acetyl-CoA + GDP-4-amino-4,6-dideoxy-alpha-D-mannose <=> CoA + GDP-4-acetamido-4,6-dideoxy-alpha-D-mannose [EC 2.3.1.227]. Catalysed by GDP-perosamine N-acetyltransferase (perB, wbdR, K17939).

UDP-GlcNAc biosynthesis, GlcNAc => UDP-GlcNAc (module M01003):
Step 1: N-Acetyl-D-glucosamine <=> N-Acetyl-D-glucosamine 6-phosphate. Reaction R01201: ATP + N-Acetyl-D-glucosamine <=> ADP + N-Acetyl-D-glucosamine 6-phosphate [EC 2.7.1.59]. Catalysed by N-acetylglucosamine kinase (NAGK, K00884); N-acetylglucosamine kinase (nagK, K28207); N-acetylmuramate/N-acetylglucosamine kinase (murK, K28208).
Step 2: N-Acetyl-D-glucosamine 6-phosphate <=> N-Acetyl-alpha-D-glucosamine 1-phosphate. Reaction R08193 (PGM3), as in step 3 of module M00892.
Step 3: N-Acetyl-alpha-D-glucosamine 1-phosphate <=> UDP-N-acetyl-alpha-D-glucosamine. Reaction R00416 (UAP1, glmU, UDP-N-acetylglucosamine diphosphorylase / glucose-1-phosphate thymidylyltransferase / UDP-N-acetylgalactosamine diphosphorylase / glucosamine-1-phosphate N-acetyltransferase / galactosamine-1-phosphate N-acetyltransferase), as in step 4 of module M00995.

GDP-Man biosynthesis, Man => GDP-Man (module M01015):
Step 1: D-Mannose <=> D-Mannose 6-phosphate. Reaction R01326: ATP + D-Mannose <=> ADP + D-Mannose 6-phosphate [EC 2.7.1.1, 2.7.1.7]. Catalysed by hexokinase (HK, K00844).
Step 2: D-Mannose 6-phosphate <=> D-Mannose 1-phosphate. Reaction R01818 (manB, pmm-pgm, mannose-1-phosphate guanylyltransferase / phosphomannomutase, PMM), as in step 2 of module M00114.
Step 3: D-Mannose 1-phosphate <=> GDP-mannose. Reaction R00885 (GMPP, manC, algA, mannose-1-phosphate guanylyltransferase / phosphomannomutase), as in step 3 of module M00114.

Assimilatory sulfate reduction, plants, sulfate => H2S (module M00987):
Step 1: Sulfate <=> Adenylyl sulfate. Reaction R00529 (cysNC, cysN, cysD, sat, PAPSS), as in step 1 of module M00176.
Step 2: Adenylyl sulfate <=> Sulfite. Reaction R05717: AMP + Sulfite + Glutathione disulfide <=> Adenylyl sulfate + 2 Glutathione [EC 1.8.4.9]. Catalysed by adenylyl-sulfate reductase (glutathione) (APR, K05907).
Step 3: Sulfite <=> Hydrogen sulfide. Reaction R00859 (sir), as in step 4 of module M00176.

Cysteine biosynthesis, serine => cysteine (module M00021):
Step 1: L-Serine <=> O-Acetyl-L-serine. Reaction R00586 (cysE, dcsE), as in step 3 of module M00785.
Step 2: O-Acetyl-L-serine + Hydrogen sulfide <=> L-Cysteine. Reaction R00897: O-Acetyl-L-serine + Hydrogen sulfide <=> L-Cysteine + Acetate [EC 2.5.1.47, 2.5.1.65]. Catalysed by cysteine synthase (cysK, K01738); cysteine synthase / O-phosphoserine sulfhydrylase / cystathionine beta-synthase (cysO, K10150); L-3-cyanoalanine synthase/ cysteine synthase (ATCYSC1, K13034); O-acetylhomoserine/O-acetylserine sulfhydrylase (MET17, K17069).

Polyamine biosynthesis, arginine => ornithine => putrescine (module M00134):
Step 1: L-Arginine <=> L-Ornithine. Reaction R00551 (rocF), as in step 5 of module M00029. Alternatively: Reaction R13308 (argZ), as in step 6 of module M00978.
Step 2: L-Ornithine <=> Putrescine. Reaction R00670: L-Ornithine <=> Putrescine + CO2 [EC 4.1.1.17]. Catalysed by ornithine decarboxylase (ODC1, speC, K01581).

Lactosylceramide biosynthesis (module M00066):
Step 1: N-Acylsphingosine <=> Glucosylceramide. Reaction R01497: UDP-glucose + N-Acylsphingosine <=> UDP + Glucosylceramide [EC 2.4.1.80]. Catalysed by ceramide glucosyltransferase (UGCG, K00720).
Step 2: Glucosylceramide <=> Lactosylceramide. Reaction R03354: Glucosylceramide + UDP-alpha-D-galactose <=> Lactosylceramide + UDP [EC 2.4.1.274]. Catalysed by beta-1,4-galactosyltransferase 6 (B4GALT6, K07553); beta-1,4-galactosyltransferase 5 (B4GALT5, K09905).

Glutathione biosynthesis, glutamate => glutathione (module M00118):
Step 1: L-Glutamate <=> gamma-L-Glutamyl-L-cysteine. Reaction R00894 (gshA, GCLC, GCLM, gshAB), as in step 1 of module M01062.
Step 2: gamma-L-Glutamyl-L-cysteine <=> Glutathione. Reaction R00497: ATP + gamma-L-Glutamyl-L-cysteine + Glycine <=> ADP + Orthophosphate + Glutathione [EC 6.3.2.3]. Catalysed by glutathione synthase (gshB, K01920); glutathione synthase (GSS, K21456); glutamate---cysteine ligase / glutathione synthase (gshAB, K28983).

Sphingosine degradation (module M00100):
Step 1: Sphingosine <=> Sphingosine 1-phosphate. Reaction R01926: Sphingosine + ATP <=> Sphingosine 1-phosphate + ADP [EC 2.7.1.91]. Catalysed by sphingosine kinase (SPHK, K04718).
Step 2: Sphingosine 1-phosphate <=> Ethanolamine phosphate. Reaction R06516: Sphingosine 1-phosphate <=> Ethanolamine phosphate + Hexadecenal [EC 4.1.2.27, 4.1.2.-]. Catalysed by sphinganine-1-phosphate aldolase (SGPL1, DPL1, K01634).

Benzene degradation, benzene => catechol (module M00548):
Step 1: Benzene <=> Phenol. Reaction R10042: Benzene + Oxygen + NADH + H+ <=> Phenol + NAD+ + H2O [EC 1.14.13.244]. Catalysed by phenol/toluene 2-monooxygenase (NADH) P3/A3 (dmpN, poxD, K16242); phenol/toluene 2-monooxygenase (NADH) P1/A1 (dmpL, poxB, K16243); phenol/toluene 2-monooxygenase (NADH) P2/A2 (dmpM, poxC, K16244); phenol/toluene 2-monooxygenase (NADH) P4/A4 (dmpO, poxE, K16245); phenol/toluene 2-monooxygenase (NADH) P5/A5 (dmpP, poxF, K16246); phenol/toluene 2-monooxygenase (NADH) P0/A0 (dmpK, poxA, K16249).
Step 2: Phenol <=> Catechol. Reaction R10043: Phenol + Oxygen + NADH + H+ <=> Catechol + NAD+ + H2O [EC 1.14.13.244]. Catalysed by phenol/toluene 2-monooxygenase (NADH) P3/A3 (dmpN, poxD, K16242); phenol/toluene 2-monooxygenase (NADH) P1/A1 (dmpL, poxB, K16243); phenol/toluene 2-monooxygenase (NADH) P2/A2 (dmpM, poxC, K16244); phenol/toluene 2-monooxygenase (NADH) P4/A4 (dmpO, poxE, K16245); phenol/toluene 2-monooxygenase (NADH) P5/A5 (dmpP, poxF, K16246); phenol/toluene 2-monooxygenase (NADH) P0/A0 (dmpK, poxA, K16249).

Betaine biosynthesis, choline => betaine (module M00555):
Step 1: Choline <=> Betaine aldehyde. Reaction R01025: Choline + Acceptor <=> Betaine aldehyde + Reduced acceptor [EC 1.1.99.1]. Catalysed by choline dehydrogenase (betA, CHDH, K00108). Alternatively: Reaction R08557: Choline + NAD+ <=> Betaine aldehyde + NADH + H+ [EC 1.1.1.1]. Catalysed by choline dehydrogenase (gbsB, K11440). Alternatively: Reaction R08558: Choline + NADP+ <=> Betaine aldehyde + NADPH + H+ [EC 1.1.1.1]. Catalysed by choline dehydrogenase (gbsB, K11440). Alternatively: Reaction R07409: Choline + Oxygen + 2 Reduced ferredoxin + 2 H+ <=> Betaine aldehyde + 2 H2O + 2 Oxidized ferredoxin [EC 1.14.15.7]. Catalysed by choline monooxygenase (CMO, K00499). Alternatively: Reaction R01022: Choline + Oxygen <=> Betaine aldehyde + Hydrogen peroxide [EC 1.1.3.17]. Catalysed by choline oxidase (codA, K17755).
Step 2: Betaine aldehyde <=> Betaine. Reaction R02565: Betaine aldehyde + NAD+ + H2O <=> Betaine + NADH + 2 H+ [EC 1.2.1.8]. Catalysed by betaine-aldehyde dehydrogenase (betB, gbsA, K00130); aldehyde dehydrogenase family 7 member A1 (ALDH7A1, K14085). Alternatively: Reaction R02566: Betaine aldehyde + NADP+ + H2O <=> Betaine + NADPH + 2 H+ [EC 1.2.1.8]. Catalysed by betaine-aldehyde dehydrogenase (betB, gbsA, K00130); aldehyde dehydrogenase family 7 member A1 (ALDH7A1, K14085). Alternatively: Reaction R08211: Betaine aldehyde + Oxygen + H2O <=> Betaine + Hydrogen peroxide [EC 1.1.3.17]. Catalysed by choline oxidase (codA, K17755).

Acetyl-CoA pathway, CO2 => acetyl-CoA (module M00422):
Step 1: CO2 <=> CO. Reaction R07157 (cdhA, cdhB, cooF, cooS), as in step 1 of module M00377.
Step 2: CO <=> Acetyl-CoA. Reaction R09096 (cdhC, cdhD, cdhE), as in step 3 of module M00357. Alternatively: Reaction R10219: Acetyl-CoA + Tetrahydrosarcinapterin <=> CoA + 5-Methyl-H4SPT + CO. Catalysed by acetyl-CoA decarbonylase/synthase, CODH/ACS complex subunit beta (cdhC, K00193); acetyl-CoA decarbonylase/synthase, CODH/ACS complex subunit delta (cdhD, acsD, K00194); acetyl-CoA decarbonylase/synthase, CODH/ACS complex subunit gamma (cdhE, acsC, K00197).

Assimilatory nitrate reduction, nitrate => ammonia (module M00531):
Step 1: Nitrate <=> Nitrite. Reaction R00791: Nitrite + H2O + 2 Oxidized ferredoxin <=> Nitrate + 2 Reduced ferredoxin [EC 1.7.7.2]. Catalysed by ferredoxin-nitrate reductase (narB, K00367). Alternatively: Reaction R00794: Nitrite + NAD+ + H2O <=> Nitrate + NADH + H+ [EC 1.7.1.1, 1.7.1.2]. Catalysed by nitrate reductase (NAD(P)H) (NR, K10534). Alternatively: Reaction R00796: Nitrite + NADP+ + H2O <=> Nitrate + NADPH + H+ [EC 1.7.1.2, 1.7.1.3]. Catalysed by nitrate reductase (NAD(P)H) (NR, K10534). Alternatively: Reaction R00798 (nasB, narG, narH, nasC, narI, napA, napB), as in step 1 of module M00529.
Step 2: Nitrite <=> Ammonia. Reaction R00790: Ammonia + 2 H2O + 6 Oxidized ferredoxin <=> Nitrite + 6 Reduced ferredoxin + 6 H+ [EC 1.7.7.1]. Catalysed by ferredoxin-nitrite reductase (nirA, K00366). Alternatively: Reaction R00787: Ammonia + 3 NAD+ + 2 H2O <=> Nitrite + 3 NADH + 3 H+ [EC 1.7.1.15, 1.7.1.4]. Catalysed by nitrite reductase [NAD(P)H] (nasB, K00361); nitrite reductase (NADH) large subunit (nirB, K00362); nitrite reductase (NADH) small subunit (nirD, K00363); nitrite reductase (NAD(P)H) (NIT-6, K17877); nitrite reductase [NAD(P)H] small subunit (nasE, K26138); nitrite reductase [NAD(P)H] large subunit (nasD, nasB, K26139). Alternatively: Reaction R00789: Ammonia + 3 NADP+ + 2 H2O <=> Nitrite + 3 NADPH + 3 H+ [EC 1.7.1.4]. Catalysed by nitrite reductase [NAD(P)H] (nasB, K00361); nitrite reductase (NAD(P)H) (NIT-6, K17877); nitrite reductase [NAD(P)H] small subunit (nasE, K26138); nitrite reductase [NAD(P)H] large subunit (nasD, nasB, K26139).

Dissimilatory nitrate reduction, nitrate => ammonia (module M00530):
Step 1: Nitrate <=> Nitrite. Reaction R00798 (nasB, narG, narH, nasC, narI, napA, napB), as in step 1 of module M00529. Alternatively: Reaction R09497: Nitrate + Hydroquinone <=> Nitrite + Quinone + H2O [EC 1.7.5.1]. Catalysed by nitrate reductase / nitrite oxidoreductase, alpha subunit (narG, narZ, K00370); nitrate reductase / nitrite oxidoreductase, beta subunit (narH, narY, K00371); nitrate reductase gamma subunit (narI, narV, K00374). Alternatively: Reaction R03071 (napA), as in the alternative to step 1 of module M00529.
Step 2: Nitrite <=> Ammonia. Reaction R00787 (nasB, nirB, nirD, NIT-6, nasE, nasD), as in step 2 of module M00531. Alternatively: Reaction R05712: Ammonia + 2 H2O + 6 Ferricytochrome c <=> Nitrite + 6 Ferrocytochrome c + 6 H+ [EC 1.7.2.2]. Catalysed by nitrite reductase (cytochrome c-552) (nrfA, K03385); cytochrome c nitrite reductase small subunit (nrfH, K15876).

Terephthalate degradation, terephthalate => 3,4-dihydroxybenzoate (module M00624):
Step 1: Terephthalate <=> (3S,4R)-3,4-Dihydroxycyclohexa-1,5-diene-1,4-dicarboxylate. Reaction R05148: Terephthalate + Oxygen + NADH + H+ <=> (3S,4R)-3,4-Dihydroxycyclohexa-1,5-diene-1,4-dicarboxylate + NAD+ [EC 1.14.12.15]. Catalysed by terephthalate 1,2-dioxygenase oxygenase component alpha subunit (tphA2, K18074); terephthalate 1,2-dioxygenase oxygenase component beta subunit (tphA3, K18075); terephthalate 1,2-dioxygenase reductase component (tphA1, K18077).
Step 2: (3S,4R)-3,4-Dihydroxycyclohexa-1,5-diene-1,4-dicarboxylate <=> 3,4-Dihydroxybenzoate. Reaction R01633: (3S,4R)-3,4-Dihydroxycyclohexa-1,5-diene-1,4-dicarboxylate + NAD+ <=> 3,4-Dihydroxybenzoate + CO2 + NADH + H+ [EC 1.3.1.53]. Catalysed by 1,2-dihydroxy-3,5-cyclohexadiene-1,4-dicarboxylate dehydrogenase (tphB, K18076).

Glycosphingolipid biosynthesis, globo-series, LacCer => Gb4Cer (module M00068):
Step 1: Lactosylceramide <=> Globotriaosylceramide. Reaction R05960: UDP-D-galactose + Lactosylceramide <=> UDP + Globotriaosylceramide [EC 2.4.1.228]. Catalysed by lactosylceramide 4-alpha-galactosyltransferase (A4GALT, K01988).
Step 2: Globotriaosylceramide <=> Globoside. Reaction R05962: UDP-N-acetyl-D-galactosamine + Globotriaosylceramide <=> UDP + Globoside [EC 2.4.1.79]. Catalysed by galactosylgalactosylglucosylceramide beta-D-acetylgalactosaminyltransferase (B3GALNT1, B3GALT3, K00719).

Glycosphingolipid biosynthesis, lacto-series, LacCer => Lc4Cer (module M00070):
Step 1: Lactosylceramide <=> Lc3Cer. Reaction R05971: UDP-N-acetyl-D-glucosamine + Lactosylceramide <=> UDP + Lc3Cer [EC 2.4.1.206]. Catalysed by beta-1,3-N-acetylglucosaminyltransferase 5 (B3GNT5, K03766).
Step 2: Lc3Cer <=> Lc4Cer. Reaction R06006: UDP-D-galactose + Lc3Cer <=> UDP + Lc4Cer [EC 2.4.1.86]. Catalysed by beta-1,3-galactosyltransferase 5 (B3GALT5, K03877); beta-1,3-galactosyltransferase 1 (B3GALT1, K07819); beta-1,3-galactosyltransferase 2 (B3GALT2, K07820).

Glycosphingolipid biosynthesis, neolacto-series, LacCer => nLc4Cer (module M00071):
Step 1: Lactosylceramide <=> Lc3Cer. Reaction R05971 (B3GNT5), as in step 1 of module M00070.
Step 2: Lc3Cer <=> Paragloboside. Reaction R05977: UDP-D-galactose + Lc3Cer <=> UDP + Paragloboside [EC 2.4.1.275, 2.4.1.-]. Catalysed by beta-1,4-galactosyltransferase 1 (B4GALT1, K07966); beta-1,4-galactosyltransferase 2 (B4GALT2, K07967); beta-1,4-galactosyltransferase 3 (B4GALT3, K07968); beta-1,4-galactosyltransferase 4 (B4GALT4, K07969).

Methane oxidation, methanotroph, methane => formaldehyde (module M00174):
Step 1: Methane <=> Methanol. Reaction R01142: Methane + Oxygen + NADH + H+ <=> Methanol + NAD+ + H2O [EC 1.14.13.25]. Catalysed by methane monooxygenase component A alpha chain (mmoX, K16157); methane monooxygenase component A beta chain (mmoY, K16158); methane monooxygenase component A gamma chain (mmoZ, K16159); methane monooxygenase regulatory protein B (mmoB, K16160); methane monooxygenase component C (mmoC, K16161); methane monooxygenase component D (mmoD, K16162). Alternatively: Reaction R09518: Methane + Hydroquinone + Oxygen <=> Methanol + Quinone + H2O [EC 1.14.18.3]. Catalysed by methane monooxygenase subunit A (pmoA, K10944); methane/ammonia monooxygenase subunit B (pmoB-amoB, K10945); methane/ammonia monooxygenase subunit C (pmoC-amoC, K10946).
Step 2: Methanol <=> Formaldehyde. Reaction R01146: Methanol + 2 Ferricytochrome cL <=> Formaldehyde + 2 Ferrocytochrome cL + 2 H+ [EC 1.1.2.10, 1.1.2.7]. Catalysed by methanol dehydrogenase (cytochrome c) subunit 1 (mdh1, mxaF, K14028); methanol dehydrogenase (cytochrome c) subunit 2 (mdh2, mxaI, K14029); lanthanide-dependent methanol dehydrogenase (xoxF, K23995).

Glycogen degradation, glycogen => glucose-6P (module M00855):
Step 1: Starch <=> D-Glucose 1-phosphate. Reaction R02111: Starch + Orthophosphate <=> Amylose + D-Glucose 1-phosphate [EC 2.4.1.1]. Catalysed by glycogen phosphorylase (PYG, glgP, K00688); 4-alpha-glucanotransferase (malQ, K00705); glycogen debranching enzyme (AGL, K01196); pullulanase (pulA, K01200); glycogen debranching enzyme (glgX, K02438); glycogen phosphorylase/synthase (K16153); 4-alpha-glucanotransferase (jgt, K22451).
Step 2: Reaction R08639: D-Glucose 1-phosphate <=> D-Glucose 6-phosphate [EC 5.4.2.2, 5.4.2.5]. Catalysed by phosphoglucomutase (pgm, K01835); phosphomannomutase / phosphoglucomutase (pmm-pgm, K15778).

dTDP-6-deoxy-D-allose biosynthesis (module M00794):
Step 1: dTDP-4-oxo-6-deoxy-D-glucose <=> dTDP-4-oxo-6-deoxy-D-allose. Reaction R06437 (tylJ, novW), as in step 1 of module M00795.
Step 2: dTDP-4-oxo-6-deoxy-D-allose <=> dTDP-6-deoxy-D-allose. Reaction R06438: dTDP-6-deoxy-D-allose + NAD+ <=> dTDP-4-oxo-6-deoxy-D-allose + NADH + H+ [EC 1.1.1.364]. Catalysed by dTDP-4-dehydro-6-deoxy-alpha-D-gulose 4-ketoreductase (tylD, gerKI, K13313). Alternatively: Reaction R10573: dTDP-6-deoxy-D-allose + NADP+ <=> dTDP-4-oxo-6-deoxy-D-allose + NADPH + H+ [EC 1.1.1.364]. Catalysed by dTDP-4-dehydro-6-deoxy-alpha-D-gulose 4-ketoreductase (tylD, gerKI, K13313).

Lipoic acid biosynthesis, octanoyl-CoA => dihydrolipoyl-E2 (module M00884):
Step 1: Octanoyl-CoA <=> [Lipoyl-carrier protein E2]-N6-octanoyl-L-lysine. Reaction R12431: Octanoyl-CoA + Lipoyl-carrier protein E2 <=> [Lipoyl-carrier protein E2]-N6-octanoyl-L-lysine + CoA [EC 2.3.1.-]. Catalysed by octanoyl-CoA:protein transferase (LIP3, AIM22, K23750).
Step 2: [Lipoyl-carrier protein E2]-N6-octanoyl-L-lysine <=> Enzyme N6-(dihydrolipoyl)lysine. Reaction R12423 (lipA), as in step 2 of module M00881.

Flavanone biosynthesis, p-coumaroyl-CoA => liquiritigenin (module M00940):
Step 1: p-Coumaroyl-CoA <=> Isoliquiritigenin. Reaction R06568: p-Coumaroyl-CoA + 3 Malonyl-CoA + NADPH + H+ <=> Isoliquiritigenin + 4 CoA + 3 CO2 + NADP+ + H2O [EC 2.3.1.170]. Catalysed by chalcone synthase (CHS, K00660); chalcone reductase (CHR, K08243).
Step 2: Reaction R06556: Isoliquiritigenin <=> Liquiritigenin [EC 5.5.1.6]. Catalysed by chalcone isomerase (K01859).

D-Arginine racemization, D-arginine => L-arginine (module M00947):
Step 1: D-Arginine <=> 5-Guanidino-2-oxopentanoate. Reaction R11018: D-Arginine + Acceptor + H2O <=> 5-Guanidino-2-oxopentanoate + Ammonia + Reduced acceptor [EC 1.4.99.6]. Catalysed by D-arginine dehydrogenase (dauA, K19746).
Step 2: 5-Guanidino-2-oxopentanoate <=> L-Arginine. Reaction R11031: 5-Guanidino-2-oxopentanoate + NADH + H+ + Ammonia <=> L-Arginine + NAD+ + H2O [EC 1.4.1.25]. Catalysed by L-arginine dehydrogenase (dauB, K19744). Alternatively: Reaction R11032: 5-Guanidino-2-oxopentanoate + NADPH + H+ + Ammonia <=> L-Arginine + NADP+ + H2O [EC 1.4.1.25]. Catalysed by L-arginine dehydrogenase (dauB, K19744).

Plastoquinone biosynthesis, homogentisate + solanesyl-PP => plastoquinol (module M00933):
Step 1: Homogentisate + all-trans-Nonaprenyl diphosphate <=> 2-Methyl-6-solanyl-1,4-benzoquinol. Reaction R08782: Homogentisate + all-trans-Nonaprenyl diphosphate <=> 2-Methyl-6-solanyl-1,4-benzoquinol + Diphosphate + CO2 [EC 2.5.1.117]. Catalysed by homogentisate solanesyltransferase (HST, K12501).
Step 2: 2-Methyl-6-solanyl-1,4-benzoquinol <=> Plastoquinol-9. Reaction R10709: S-Adenosyl-L-methionine + 2-Methyl-6-solanyl-1,4-benzoquinol <=> S-Adenosyl-L-homocysteine + Plastoquinol-9 [EC 2.1.1.295]. Catalysed by MPBQ/MSBQ methyltransferase (VTE3, APG1, K12502); MPBQ/MSBQ methyltransferase (K18534).

Sulfur oxidation, tetrathionate intermediate (S4I) pathway, thiosulfate => sulfur + sulfate + thiosulfate (module M00984):
Step 1: Thiosulfate <=> Tetrathionate. Reaction R07177: 2 Thiosulfate + Decylubiquinone <=> Tetrathionate + Decylubiquinol [EC 1.8.5.2]. Catalysed by thiosulfate dehydrogenase (quinone) (doxDA, K05908); thiosulfate dehydrogenase (quinone) small subunit (doxA, K16936); thiosulfate dehydrogenase (quinone) large subunit (doxD, K16937). Alternatively: Reaction R00029: 2 Thiosulfate + 2 Ferricytochrome c <=> Tetrathionate + 2 Ferrocytochrome c [EC 1.8.2.2]. Catalysed by thiosulfate dehydrogenase (tsdA, K19713).
Step 2: Tetrathionate <=> Sulfur + Thiosulfate + Sulfate. Reaction R13400: Tetrathionate + H2O <=> Thiosulfate + Sulfur + Sulfate + H+ [EC 3.12.1.-]. Catalysed by tetrathionate hydrolase (tetH, K27925).

UDP-L-Ara biosynthesis, L-Ala => UDP-L-Ala (module M00998):
Step 1: L-Arabinose <=> beta-L-Arabinose 1-phosphate. Reaction R01754: ATP + L-Arabinose <=> ADP + beta-L-Arabinose 1-phosphate [EC 2.7.1.46]. Catalysed by L-arabinokinase (K12446).
Step 2: beta-L-Arabinose 1-phosphate <=> UDP-L-arabinose. Reaction R03077: UTP + beta-L-Arabinose 1-phosphate <=> Diphosphate + UDP-L-arabinose [EC 2.7.7.64]. Catalysed by UDP-sugar pyrophosphorylase (USP, K12447).

GDP-L-Fuc biosynthesis, GDP-Man => GDP-L-Fuc (module M01016):
Step 1: GDP-mannose <=> GDP-4-dehydro-6-deoxy-D-mannose. Reaction R00888 (gmd), as in step 4 of module M01006.
Step 2: GDP-4-dehydro-6-deoxy-D-mannose <=> GDP-L-fucose. Reaction R05692: GDP-L-fucose + NADP+ <=> GDP-4-dehydro-6-deoxy-D-mannose + NADPH + H+ [EC 1.1.1.271]. Catalysed by GDP-L-fucose synthase (TSTA3, fcl, K02377).

UDP-D-FucNAc4N biosynthesis, UDP-GlcNAc => UDP-D-FucNAc4N (module M01037):
Step 1: UDP-N-acetyl-alpha-D-glucosamine <=> UDP-2-acetamido-4-dehydro-2,6-dideoxyglucose. Reaction R10266 (pglF, wbpM, elg1, pdeG), as in step 1 of module M01012.
Step 2: UDP-2-acetamido-4-dehydro-2,6-dideoxyglucose <=> UDP-2-acetamido-4-amino-2,4,6-trideoxy-D-galactose. Reaction R13442 (aatB), as in step 2 of module M01033. Alternatively: Reaction R13087: UDP-2-acetamido-4-dehydro-2,6-dideoxyglucose <=> UDP-2-acetamido-4-amino-2,4,6-trideoxy-D-galactose. Catalysed by UDP-4-amino-4-deoxy-L-arabinose-oxoglutarate aminotransferase (wbgX, K26217).

UDP-D-FucNAc biosynthesis, UDP-GlcNAc => UDP-D-FucNAc (module M01032):
Step 1: UDP-N-acetyl-alpha-D-glucosamine <=> UDP-2-acetamido-4-dehydro-2,6-dideoxyglucose. Reaction R10266 (pglF, wbpM, elg1, pdeG), as in step 1 of module M01012.
Step 2: Reaction R12555: UDP-2-acetamido-4-dehydro-2,6-dideoxyglucose <=> UDP-2-acetamido-2,6-dideoxy-alpha-D-galactose. Catalysed by UDP-4-keto-D-FucNAc 4-reductase (wbpK, K24312).

Dimethylsulfoniopropionate (DMSP) degradation, cleavage pathway, DMSP => propionyl-CoA (module M00993):
Step 1: S,S-Dimethyl-beta-propiothetin <=> Dimethyl sulfide + Propenoyl-CoA. Reaction R13453: S,S-Dimethyl-beta-propiothetin + ATP + CoA <=> Dimethyl sulfide + Propenoyl-CoA + ADP + Orthophosphate. Catalysed by DMSP lyase (dddX, K28072).
Step 2: Propenoyl-CoA <=> Dimethyl sulfide + Propanoyl-CoA. Reaction R00919 (acrylyl-CoA reductase (NADPH) / 3-hydroxypropionyl-CoA dehydratase / 3-hydroxypropionyl-CoA synthetase, acryloyl-coenzyme A reductase, acuI), as in step 6 of module M00376.
